Organism: Pelodiscus sinensis (Chinese softshell turtle) (Trionyx sinensis)

Sub-pathway: pyruvate from D-glyceraldehyde 3-phosphate
Step 1 of 5: Glyceraldehyde-3-phosphate dehydrogenase, gene GAPDH, UniProt Q5R2J2, EC 1.2.1.12, 2.6.99.-
  D-glyceraldehyde 3-phosphate + phosphate + NAD(+) <=> (2R)-3-phospho-glyceroyl phosphate + NADH + H(+) [RHEA:10300]
  S-nitroso-L-cysteinyl-[GAPDH] + L-cysteinyl-[protein] => L-cysteinyl-[GAPDH] + S-nitroso-L-cysteinyl-[protein] [RHEA:66684]
  Location: Cytoplasm, cytosol. Cytoplasm, cytoskeleton. Nucleus

Pathway: glycolysis (carbohydrate degradation) in Pelodiscus sinensis (Chinese softshell turtle) (Trionyx sinensis).
